CD55: innate immunity interactions
Curated in InnateDB. Organism: Homo sapiens.

- CD14 interacts with CD55 (physical association). fluorescent resonance energy transfer, monocyte, PMID 11745332